Fatty acid metabolism in Lactiplantibacillus plantarum (Lactobacillus plantarum)

Class: Lipid metabolism

Member: CLA biosynthesis isomerase, gene cla-dc, UniProt P0DX41, EC 5.3.3.-
  10-oxo-(12Z)-octadecenoate => 10-oxo-(11E)-octadecenoate [RHEA:75735] PMID:24127592
  Location: Cytoplasm
  Evidence for the pathway: experimental (PMID:22093837, PMID:24127592)
Member: CLA biosynthesis dehydrogenase/reductase, gene cla-dh, UniProt P0DX40, EC 1.1.1.-
  (10S)-hydroxy-(12Z)-octadecenoate + NAD(+) => 10-oxo-(12Z)-octadecenoate + NADH + H(+) [RHEA:75731] PMID:24127592
  10-oxo-(11E)-octadecenoate + NADH + H(+) => 10-hydroxy-(11E)-octadecenoate + NAD(+) [RHEA:75743] PMID:24127592
  10-oxooctadecanoate + NADH + H(+) => 10-hydroxyoctadecanoate + NAD(+) [RHEA:75747] PMID:24127592
  Location: Cytoplasm
  Function: Is involved in a saturation metabolic pathway of polyunsaturated fatty acids, that detoxifies unsaturated fatty acids and generates hydroxy fatty acids, oxo fatty acids, conjugated fatty acids such as conjugated linoleic acids (CLAs), and partially saturated trans-fatty acids as intermediates. CLA-DH catalyzes the dehydrogenation/reduction steps in the production of 10-oxo-(12Z)-octadecenoate, 10-hydroxy-(11E)-octadecenoate and 10-hydroxyoctadecanoate during linoleate metabolism (PubMed:22093837, PubMed:24127592). As part of the gut microbiome, this enzyme modifies host fatty acid composition and is expected to improve human health by altering lipid metabolism related to the onset of metabolic syndrome (PubMed:24127592).
  Evidence for the pathway: experimental (PMID:22093837, PMID:24127592)
Member: CLA biosynthesis enone reductase, gene cla-er, UniProt P0DX42, EC 1.3.1.-
  10-oxo-(11E)-octadecenoate + NADH + H(+) => 10-oxooctadecanoate + NAD(+) [RHEA:75739] PMID:24127592, PMID:25702712
  Cofactors: FMN
  Evidence for the pathway: experimental (PMID:24127592)
Member: Linoleate hydratase, gene cla-hy, UniProt G9MAP1, EC 4.2.1.-
  (9Z,12Z)-octadecadienoate + H2O <=> (10S)-hydroxy-(12Z)-octadecenoate [RHEA:75723] PMID:24127592, PMID:25476761
  (10S)-hydroxy-(12Z)-octadecenoate => (10E,12Z)-octadecadienoate + H2O [RHEA:75727] PMID:24127592
  10-hydroxyoctadecanoate => (9Z)-octadecenoate + H2O [RHEA:75751] PMID:24127592, PMID:25476761
  10-hydroxyoctadecanoate => (10E)-octadecenoate + H2O [RHEA:75755] PMID:24127592
  10-hydroxy-(11E)-octadecenoate => (9E,11E)-octadecadienoate + H2O [RHEA:75763] PMID:24127592
  10-hydroxy-(11E)-octadecenoate => (9Z,11E)-octadecadienoate + H2O [RHEA:75759] PMID:24127592
  (9Z)-hexadecenoate + H2O => 10-hydroxyhexadecanoate [RHEA:75767] PMID:25476761
  (9Z,12Z,15Z)-octadecatrienoate + H2O <=> (10S)-hydroxy-(12Z,15Z)-octadecadienoate [RHEA:75771] PMID:25476761
  (6Z,9Z,12Z)-octadecatrienoate + H2O <=> (10S)-hydroxy-(6Z,12Z)-octadecadienoate [RHEA:75775] PMID:25476761
  (6Z,9Z,12Z,15Z)-octadecatetraenoate + H2O => (10S)-hydroxy-(6Z,12Z,15Z)-octadecatrienoate [RHEA:75779] PMID:25476761
  Cofactors: FAD
  Regulation: The addition of NADH or NADPH highly increases catalytic activity, likely by reducing the cofactor FAD to FADH2. The hydration and dehydration reactions are strongly inhibited by Ag(+), Fe(2+), Cu(2+), Zn(2+), Hg(2+), and Fe(3+).
  Location: Cell membrane. Cytoplasm
  Function: Is involved in a saturation metabolic pathway of polyunsaturated fatty acids, that detoxifies unsaturated fatty acids and generates hydroxy fatty acids, oxo fatty acids, conjugated fatty acids such as conjugated linoleic acids (CLAs), and partially saturated trans-fatty acids as intermediates. CLA-HY catalyzes the hydration and dehydration steps in the production of 10-hydroxy-cis-12-octadecenoate, trans-10,cis-12-CLA, cis-9,trans-11-CLA, trans-9,trans-11-CLA, oleate and trans-10-octadecenoate during linoleate metabolism (PubMed:22093837, PubMed:24127592, PubMed:25476761). Is also able to hydrate palmitoleic acid (cis-9-hexadecenoic acid), oleic acid, alpha-linolenic acid, gamma-linolenic acid, and stearidonic acid into the corresponding 10-hydroxy fatty acids, and dehydrate 10-hydroxy-cis-12,cis-15-octadecadienoic acid, 10-hydroxy-cis-6,cis-12-octadecadienoic acid, and 10-hydroxyoctadecanoic acid into the corresponding fatty acids with cis double bonds at the Delta9 position (PubMed:25476761). As part of the gut microbiome, this enzyme modifies host fatty acid composition and is expected to improve human health by altering lipid metabolism related to the onset of metabolic syndrome (PubMed:24127592). Shows regioselectivity for Delta9 double bond hydration, generating C10 hydroxy groups in the (S)-configuration with high enantioselectivity, when another double bond is in position 12. Is not able to hydrate fatty acids with a trans carbon-carbon double bond at Delta9 position (elaidic acid, trans-9-octadecenoic acid), fatty acid esters (methyl linoleate, monolinolein, dilinolein, and trilinolein), and conjugated fatty acids (conjugated linoleic acids), as well as fatty acids with other chain lengths, such as myristoleic acid (cis-9-tetradecenoic acid), arachidonic acid (cis-5,cis-8,cis-11,cis-14-eicosatetraenoic acid), EPA (cis-5,cis-8,cis-11,cis-14,cis-17-eicosapentaenoic acid), DHA (cis-4,cis-7,cis-10,cis-13,cis-16,cis-19-docosahexaenoic acid) and fatty acids with a cis carbon-carbon double bond at Delta11 position, such as cis-vaccenic acid and cis-11-octadecenoic acid, or fatty alcohols, such as linoleyl alcohol. Is not able to dehydrate 12-hydroxy, 3-hydroxy, and 9-hydroxy fatty acids (PubMed:25476761).
  Evidence for the pathway: experimental (PMID:22093837, PMID:24127592)
